Compound: alpha-Tocopherol acetate
KEGG compound C13202
Also called: Tocopherol acetate

Properties
* Formula: C31H52O3
* Exact mass: 472.3916
* Mol weight: 472.74

Pathways
* Vitamin digestion and absorption (map04977)

Comment
* Same as: D01735

Cross-references
* CAS: 7695-91-2
* PubChem: 585946
* ChEBI: 32321
